Pathway: protein glycosylation
Organism: Chaetomium globosum (strain ATCC 6205 / CBS 148.51 / DSM 1962 / NBRC 6347 / NRRL 1970) (Soil fungus)

Class: Protein modification

Member: Dolichyl pyrophosphate Glc1Man9GlcNAc2 alpha-1,3-glucosyltransferase, gene ALG8, UniProt Q2HA14, EC 2.4.1.265
  an alpha-D-Glc-(1->3)-alpha-D-Man-(1->2)-alpha-D-Man-(1->2)-alpha-D-Man-(1->3)-[alpha-D-Man-(1->2)-alpha-D-Man-(1->3)-[alpha-D-Man-(1->2)-alpha-D-Man-(1->6)]-alpha-D-Man-(1->6)]-beta-D-Man-(1->4)-beta-D-GlcNAc-(1->4)-alpha-D-GlcNAc-diphospho-di-trans,poly-cis-dolichol + a di-trans,poly-cis-dolichyl beta-D-glucosyl phosphate => an alpha-D-Glc-(1->3)-alpha-D-Glc-(1->3)-alpha-D-Man-(1->2)-alpha-D-Man-(1->2)-alpha-D-Man-(1->3)-[alpha-D-Man-(1->2)-alpha-D-Man-(1->3)-[alpha-D-Man-(1->2)-alpha-D-Man-(1->6)]-alpha-D-Man-(1->6)]-beta-D-Man-(1->4)-beta-D-GlcNAc-(1->4)-alpha-D-GlcNAc-diphospho-di-trans,poly-cis-dolichol + a di-trans,poly-cis-dolichyl phosphate + H(+) [RHEA:31307]
  Location: Endoplasmic reticulum membrane; Multi-pass membrane protein
  Evidence for the pathway: by similarity
